LDB1 (LIM domain binding 1)
Homo sapiens, PhosphoSitePlus regulatory sites

Protein type: Transcription, coactivator/corepressor
UniProt: Q86U70-2

Modified sites with a known effect (3):
- K134 ubiquitylation: SMVTQHGkPMFTQVC | domain LIM_bind | function: protein degradation | PMID 32229578
- K170 ubiquitylation: SMVTQHGkPMFTQVC | domain LIM_bind | function: protein degradation; protein stabilization | note: differential regulation of protein expression-mono-ubiquitination promotes stabilization, poly-ubiquitination induces degradation | PMID 20423330
- K365 ubiquitylation: PPSSQESkSENPTSQ | function: protein degradation | PMID 32229578
